Postsynaptic terminal of a DA neuron
Parkinson's Disease Map. Organism: Homo sapiens.

Reactions and influences:
- NMDA receptor (NR2 interacting proteins (ACTN2:CaMKII (CAMK2B:CAMK2D:CAMK2A:CAMK2G):DLG4):NMDAR:ligand complex (NR2 subunits:NR1 subunits:Mg2+):NR1 interacting proteins (DLG4:AKAP9:ACTN2:NEFL)) [neuron] => NMDA receptor (NMDAR:ligand complex) [neuron] + Mg2+ (requires membrane depolarization [neuron]; PMID 9481670)
- glycine + NMDA receptor (NMDAR:ligand complex) [neuron] + L-glutamate => NMDA receptor (NMDAR:ligand complex (L-glutamate:glycine) {active}) [neuron] (inhibited by KCNIP3 [neuron]; PMID 8665664, 21786202, 22518099)
- L-glutamate + Ca2+ + glycine => L-glutamate [neuron] + Ca2+ [neuron] + glycine [neuron] (transport; catalysed by NMDA receptor (NMDAR:ligand complex (L-glutamate:glycine) {active}) [neuron]; PMID 12815021)
- Ca2+ [neuron] activates ERK1 and ERK2 cascade [neuron] (PMID 14622581, 12471242, 10373510, 10366852)
- Ca2+ [neuron] activates small-conductance KCa channels (KCNN2:KCNN3:KCNN1) [neuron] (PMID 9665131, 15378036, 16276355)
- Ca2+ [neuron] activates membrane depolarization [neuron] (PMID 12392933)
- NCS1 [neuron] => NCS1 [neuron] (catalysed by Ca2+ [neuron]; PMID 24934288, 26381090, 26865375, 25057130)
- Ca2+ [neuron] activates KCNIP3 [neuron] (PMID 21786202, 22518099)
- Ca2+ [neuron] activates adenylate cyclase (ADCY3:ADCY8:ADCY1) [neuron] (PMID 10101967)
- Ca2+ [neuron] activates Akt pathway [neuron] (PMID 9859994, 10366852)
- Ca2+ [neuron] => Ca2+ (transport; catalysed by PMCA (ATP2B1:ATP2B3:ATP2B4:ATP2B2) [neuron], NCX (SLC8A3:SLC8A2:SLC8A1) [neuron]; PMID 21421919)
- 26S proteasome [neuron] => 26S proteasome [neuron] (transport; requires pharmacological stimulation of synaptic activity [neuron], membrane depolarization [neuron], Ca2+ [neuron]; PMID 18931696, 16810255)
- AMPA receptor:ligand (GRIA1:GRIA3:L-glutamate:GRIA4:GRIA2) {activated} [neuron] => AMPA receptor (GRIA1 {ubiquitinated}:GRIA4:GRIA2:GRIA3) [endocytic vesicle] (catalysed by AMPA receptor:ligand (GRIA1:GRIA3:L-glutamate:GRIA4:GRIA2) {activated} [neuron], Ca2+ [neuron], NEDD4 [neuron]; PMID 21338354, 21148011)
- K+ [neuron] => K+ (transport; requires small-conductance KCa channels (KCNN2:KCNN3:KCNN1) [neuron]; PMID 9665131, 15378036, 16276355)
- K+ => K+ [neuron] (transport; catalysed by alpha3 NKA (ATP1A3:ATP1B1) {active} [neuron], alpha1 NKA (ATP1A1:ATP1B1) {active} [neuron]; PMID 24091024, 26323479)
- K+ [neuron] => K+ (catalysed by KCNJ6 [neuron]; PMID 24934288, 26865375, 25057130)
- DRD2 {active} [neuron] => DRD2 [endocytic vesicle] (transport; inhibited by NCS1 [neuron]; PMID 24934288, 26865375, 26738968, 25057130)
- DRD2 [endocytic vesicle] => (degraded) (catalysed by lysosomal proteolysis [neuron]; PMID 24934288, 26865375, 25057130)
- ATP [neuron] => cAMP [neuron] (catalysed by adenylate cyclase (ADCY5:ADCY8:ADCY6:ADCY7:ADCY2:ADCY9:ADCY4:ADCY3:ADCY1) [neuron], adenylate cyclase (ADCY3:ADCY8:ADCY1) [neuron]; PMID 10101967)
- cAMP [neuron] activates PKA signaling [neuron] (PMID 24464040)
- cAMP [neuron] => AMP [neuron] (catalysed by PDEs [neuron])
- Ca2+ => Ca2+ [neuron] (transport; catalysed by AMPA receptor:ligand (GRIA1:GRIA3:L-glutamate:GRIA4:GRIA2) {activated} [neuron]; PMID 17582328, 12172541)
- Ca2+ => Ca2+ [neuron] (transport; catalysed by LTCC {active} [neuron]; PMID 24934288, 26381090, 26865375, 25057130)
- Ca2+ => Ca2+ [neuron] (transport; catalysed by L-type Calcium channel (Cav1.2 and Cav1.3) (alpha1 subunit (CACNA1C:CACNA1D):beta subunit (CACNB3:CACNB1:CACNB2):alpha 2/delta subunit (CACNA2D2:CACNA2D1:CACNA2D3:CACNA2D4)) [neuron]; inhibited by isradipine; PMID 21515375, 21746798, 23771339, 17558391)
- AKAP5 [neuron] + GRIP1 [neuron] + DLG4 [neuron] + SHANK2 [neuron] => (degraded) (requires 26S proteasome [neuron]; PMID 18931696)
- AMPA receptor (GRIA1 {ubiquitinated}:GRIA4:GRIA2:GRIA3) [endocytic vesicle] => AMPA receptor (GRIA1 {ubiquitinated}:GRIA4:GRIA2:GRIA3) [lysosome] (catalysed by AMPA receptor (GRIA1 {ubiquitinated}:GRIA4:GRIA2:GRIA3) [endocytic vesicle]; PMID 21338354, 21148011)
- AMPA receptor (GRIA1 {ubiquitinated}:GRIA4:GRIA2:GRIA3) [lysosome] => (degraded) (PMID 21338354, 21148011)
- fibril (SNCA) + ATP1A3 => nanocluster:fibril (SNCA:ATP1A3) [neuron] (PMID 26323479)
- ATP1A3 + ATP1B1 [neuron] => alpha3 NKA (ATP1A3:ATP1B1) {active} [neuron] (inhibited by fibril (SNCA); PMID 26323479)
- Na+ [neuron] => Na+ (transport; catalysed by alpha3 NKA (ATP1A3:ATP1B1) {active} [neuron], alpha1 NKA (ATP1A1:ATP1B1) {active} [neuron]; PMID 24091024, 26323479)
- Na+ => Na+ [neuron] (transport; catalysed by AMPA receptor:ligand (GRIA1:GRIA3:L-glutamate:GRIA4:GRIA2) {activated} [neuron]; PMID 17582328, 19217372)
- Na+ => Na+ [neuron] (transport; catalysed by NCX (SLC8A3:SLC8A2:SLC8A1) [neuron]; PMID 21421919)
- isradipine inhibits LTCC {active} [neuron] (PMID 24934288, 26865375, 25057130)
- fasudil inhibits RTN4 [neuron] (PMID 27590141)
- fasudil activates neuronal stem cell [neuronal stem cell] (PMID 27590141)
- neuronal stem cell [neuronal stem cell] inhibits RTN4 [neuron] (PMID 27590141)
- neuronal stem cell [neuronal stem cell] activates GRIA2 [neuron] (PMID 27590141)
- neuronal stem cell [neuronal stem cell] activates GRIA1 [neuron] (PMID 27590141)
- neuronal stem cell [neuronal stem cell] inhibits NMDA receptor (NR1 : NR2) [neuron] (PMID 27590141)
- GRIA2 [neuron] may inhibit neuron death [neuron] (PMID 27590141)
- GRIA1 [neuron] may inhibit neuron death [neuron] (PMID 27590141)
- NMDA receptor (NR1 : NR2) [neuron] activates neuron death [neuron] (PMID 27590141)
- L-glutamate activates GRM1 [neuron] (PMID 9665131, 16276355)
- L-glutamate activates GRM4 [neuron] (PMID 16276355)
- AMPA receptor (GRIA1:GRIA2:GRIA4:GRIA3) [neuron] + L-glutamate => AMPA receptor:ligand (GRIA1:GRIA3:L-glutamate:GRIA4:GRIA2) {activated} [neuron] (PMID 14567697, 17582328, 19144831, 10049997)
- GRM1 [neuron] activates ERK1 and ERK2 cascade [neuron] (PMID 15152046, 20055706)
- GRM1 [neuron] activates GNAQ [neuron] (PMID 11438569, 10652549)
- GRM1 [neuron] activates Akt pathway [neuron] (PMID 15254091, 20055706)
- GNAQ [neuron] activates Phospholipase C [neuron] (PMID 10652549, 16276355, 2865680)
- PIP2 [neuron] => diglyceride [neuron] + IP3 [neuron] (catalysed by Phospholipase C [neuron]; PMID 10652549, 2865680)
- diglyceride [neuron] activates PKC alpha/beta/gamma [neuron] (PMID 20055706)
- GRM4 [neuron] inhibits adenylate cyclase (ADCY5:ADCY8:ADCY6:ADCY7:ADCY2:ADCY9:ADCY4:ADCY3:ADCY1) [neuron] (PMID 20055706)
- GRM4 [neuron] activates Akt pathway [neuron] (PMID 12124422, 20055706)
- GRM4 [neuron] activates ERK1 and ERK2 cascade [neuron] (PMID 12124422, 20055706)
- GRM4 [neuron] may inhibit adenylate cyclase (ADCY3:ADCY8:ADCY1) [neuron] (PMID 20055706)
- DRD2 {active} [neuron] => DRD2 {active} [neuron] (catalysed by dopamine; PMID 24934288, 26865375, 25057130)
- KCNJ6 [neuron] => KCNJ6 [neuron] (catalysed by DRD2 {active} [neuron]; PMID 24934288, 26865375, 25057130)
- KCNJ6 [neuron] activates pacemaking activity (PMID 24934288, 26865375, 25057130)
- ATP1A3 {mutated} [neuron] activates alternating hemiplegia of childhood 2 (PMID 23460948, 22842232)
- ATP1A3 {mutated} [neuron] activates rapid-onset dystonia parkinsonism (PMID 15260953, 23460948)
- MYO6 [neuron] + AKAP5 [neuron] + EPB41L1 [neuron] + transmembrane AMPA regulatory complex (VDCC gamma-2 subunit (CACNG8:CACNG2:CACNG4:CACNG3):DLG4:MDM2) [endocytic vesicle] + AMPA receptor (GRIA1:GRIA2:GRIA3:GRIA4) [endocytic vesicle] + DLG1 [neuron] => DLG1 [neuron] + AKAP5 [neuron] + EPB41L1 [neuron] + AMPA receptor (GRIA1:GRIA2:GRIA4:GRIA3) [neuron] + transmembrane AMPA regulatory complex (MDM2:VDCC gamma-2 subunit (CACNG8:CACNG2:CACNG3:CACNG4):DLG4) [neuron] (transport; catalysed by CaMKII (CAMK2G:CAMK2D:CAMK2A:CAMK2B) [endocytic vesicle]; requires PKA catalytic subunit (PRKACA:PRKACB:PRKACG) [neuron]; PMID 18311135, 12536214, 23426437)
- SNCA [neuron] inhibits ERK1 and ERK2 cascade [neuron] (PMID 23220632)
- SNCA [neuron] inhibits Akt pathway [neuron] (PMID 23220632)

Genes: ADCY5, ADCY8, ADCY6, ADCY7, ADCY2, ADCY9, ADCY4, ADCY3, ADCY1, PRKACA, PRKACB, PRKACG, MDM2, DLG4, CACNG8, CACNG2, CACNG3, CACNG4, KCNN2, KCNN3, KCNN1, ATP2B1, ATP2B3, ATP2B4, ATP2B2, SLC8A3, SLC8A2, SLC8A1, CACNA2D2, CACNA2D1, CACNA2D3, CACNA2D4, CACNA1C, CACNA1D, CACNB3, CACNB1, CACNB2, GRIA1, GRIA4, GRIA2, GRIA3, ATP1A3, ATP1B1, SNCA, ATP1A1, CAMK2G, CAMK2D, CAMK2A, CAMK2B, AKAP9, ACTN2, NEFL, GRIN2C, GRIN2B, GRIN2D, GRIN2A, GRIN1, GRM4, NCS1, DRD2, AKAP5, DLG1, KCNJ6, EPB41L1, SHANK2, GNAQ, MYO6, RTN4, KCNIP3, NEDD4, GRM1, GRIP1

Small molecules and drugs: L-glutamate, glycine, Mg2+, cAMP, Ca2+, Na+, K+, fasudil, isradipine, IP3, PIP2, AMP, dopamine, diglyceride, ATP

Outcomes and processes: neuron death, membrane depolarization, pacemaking activity, lysosomal proteolysis, Akt pathway, ERK1 and ERK2 cascade, alternating hemiplegia of childhood 2, pharmacological stimulation of synaptic activity, PKA signaling, rapid-onset dystonia parkinsonism